Automatic matches of the figure's words to Homo sapiens gene names (unchecked): ATG7, LDLR, MTOR, PPARA, IGF1, BAX, ULK1, ATG12, ATG5

Caption: Regulatory mechanism of autophagy as determined by adiponectin and its different effects on cancer cell malignancy. Adiponectin deficiency reduces autophagy-related protein expression in primary tumor cells. A reduction in autophagy explains the increased cholesterol, LDL, and LDLR associated with accelerated tumor development in adiponectin deficiency conditions. This mechanism highlights autophagy as a possible pathway by which adiponectin deficiency might favor obesity-associated malignancies, especially breast cancer. On the other hand, supplying adiponectin has been proposed as a cancer therapy, particularly in obesity-associated cancer, since the addition of high levels of adiponectin to tumor cells induced autophagy and apoptosis. In this sense, it has been shown that adiponectin-induced autophagy negatively regulates apoptosis via the downregulation of Bax. Because autophagy inhibits adiponectin-induced apoptosis, it was suggested that the inhibition of autophagy would be an important therapeutic approach for enhancing the efficacy of cancer treatment with adiponectin. Additionally, it has been demonstrated that adiponectin-induced autophagy contributes to adiponectin-induced cancer cell death. Adiponectin inhibits ERK phosphorylation, which negatively regulates STK11/LKB1-AMPK activation. STK11/LKB1 leads to AMPK activation, which in turn increases ULK phosphorylation and induces autophagy. Adiponectin-induced autophagy was associated with the cleavage of PARP1 driven by adiponectin.
Paper: Adipokines as Regulators of Autophagy in Obesity-Linked Cancer. Alin García-Miranda, et al. Cells. 2022 Oct;11(20):3230. PMC9600294, F5
Pathway figure: Adipokines as Regulators of Autophagy in Obesity-Linked Cancer
